Fzd6 (MGI:MGI:108474)
GO-CAM causal activity model. Organism: Mus musculus.

Annotated activities:
- Fzd6 has Wnt-protein binding; input Wnt3a [physical interaction: PMID 18606138]
- Fzd6 acts causally upstream of or within establishment of body hair planar orientation [genetic interaction: PMID 26418459]
- Fzd6 acts causally upstream of or within embryonic nail plate morphogenesis [mutant phenotype: PMID 23439395]
- Fzd6 acts causally upstream of or within hair follicle development [mutant phenotype: PMID 15169958]
- Fzd6 acts causally upstream of or within neural tube closure [genetic interaction: PMID 16495441]
- Fzd6 acts causally upstream of or within Wnt signaling pathway, planar cell polarity pathway [direct assay: PMID 18606138]
- Fzd6 acts causally upstream of or within establishment of planar polarity (occurs in organ of Corti) [genetic interaction: PMID 16495441]
- Fzd6 acts causally upstream of or within inner ear morphogenesis [genetic interaction: PMID 16495441]
- Fzd6 acts causally upstream of or within midbrain development (results in development of embryo) [genetic interaction: PMID 19842188]
- Fzd6 acts causally upstream of or within cell proliferation in midbrain (occurs in embryo) [genetic interaction: PMID 19842188]
- Fzd6 acts causally upstream of or within platelet activation [mutant phenotype: PMID 19901330]
- Fzd6 has protein binding; input Cthrc1 [physical interaction: PMID 18606138]
Other statements:
- Fzd6 (located in apical part of cell (part of organ of Corti; part of auditory hair cell)) [direct assay: PMID 16495441]
- Fzd6 (located in apical plasma membrane (part of middle ear; part of ciliated epithelial cell)) [direct assay: PMID 25393619]
- Fzd6 (located in apicolateral plasma membrane (part of sensory hair cell; part of saccule)) [direct assay: PMID 17376975]
- Fzd6 (located in apicolateral plasma membrane (part of sensory hair cell; part of utricle)) [direct assay: PMID 17376975]